ADGRA2+FZD5+LRP6+RECK
Organism: Homo sapiens
Identifier: complex of O75581_O95980_Q13467_Q96PE1

Regulation collected from pathway and interaction resources:
- WNT7A (Protein Wnt-7a) acts on ADGRA2+FZD5+LRP6+RECK [ICELLNET; PMID 30026314]
- WNT7B (Protein Wnt-7b) acts on ADGRA2+FZD5+LRP6+RECK [ICELLNET; PMID 30026314]

Intercellular roles and location: plasma membrane, receptor